Reaction: 7(1)-hydroxychlorophyll a (MNXM1107679) + 2 H(+) (MNXM1) + 2 Reduced-ferredoxins (MNXM681091) = chlorophyll a (MNXM1108239) + 2 Oxidized-ferredoxins (MNXM588581) + H2O (WATER)
Mass and charge balanced.
Compounds:
- 7(1)-hydroxychlorophyll a (MNXM1107679; chebi:76032), C55H72MgN4O6, charge 0, SMILES C=CC1=C2C=C3C(CO)=C(CC)C4=[N+]3[Mg-2]35N2C(=C1C)C=C1[C@@H](C)[C@H](CCC(=O)OC/C=C(\C)CCC[C@H](C)CCC[C@H](C)CCCC(C)C)C(=[N+]13)C1=C2C(=C(C)C(=C4)N25)C(=O)[C@@H]1C(=O)OC
- H(+) (MNXM1; mnx:PROTON), H, charge 1, SMILES [H+]
- Reduced-ferredoxins (MNXM681091; seedM:cpd28082), Fe2S2*8, charge 5, SMILES [*][*][Fe+2]1([*][*])S[Fe+3]([*][*])([*][*])S1
- chlorophyll a (MNXM1108239; chebi:18230), C55H72MgN4O5, charge 0, SMILES C=CC1=C2C=C3C(C)=C(CC)C4=[N+]3[Mg-2]35N2C(=C1C)C=C1[C@@H](C)[C@H](CCC(=O)OC/C=C(\C)CCC[C@H](C)CCC[C@H](C)CCCC(C)C)C(=[N+]13)C1=C2C(=C(C)C(=C4)N25)C(=O)[C@@H]1C(=O)OC
- Oxidized-ferredoxins (MNXM588581; seedM:cpd27757), Fe2S2*8, charge 6, SMILES [*][*][Fe+3]1([*][*])S[Fe+3]([*][*])([*][*])S1
- H2O (WATER; mnx:WATER), H2O, charge 0, SMILES [H]O[H]

The same reaction in each source database:
- ModelSEED: 2 H+ + 7(1)-Hydroxychlorophyll a + 2 Reduced-ferredoxins = H2O + Chlorophyll a + 2 Oxidized-ferredoxins

Names: 7-hydroxymethyl chlorophyll a reductase; 71-hydroxychlorophyll a:ferredoxin oxidoreductase; HCAR; RXN-7679.c; RXN-7679.d
EC numbers: 1.17.7.2 (7-hydroxymethyl chlorophyll a reductase)
Source identifiers: ModelSEED rxn24373, ModelSEED rxn24374
MetaNetX MNXR176984
